Transport systems of one family in the Transporter Classification Database (Ribosomally synthesized protein/peptide toxins/agonists that target channels and carriers).

The K+ channel toxin kappa-KTx1.1 (κ-hefutoxin 1.1) of 22 aas (Srinivasan et al., 2002; Peigneur et al. 2013).
Example: Toxin kappa KTx1.1 of Heterometrus fulvipes (P82850) [Animals (Scorpions)]
Protein: P82850 - Potassium channel toxin kappa-KTx 1.2 - Chersonesometrus fulvipes (Indian black scorpion) (Heterometrus fulvipes) - Secreted
Structures: 1HP9
PMIDs: 12034709

K+ channel toxin kappa-KTx1.4 of 62 aas
Example: Toxin kappa-KTx1.4 of Heterometrus petersii (Asian forest scorpion) [Animals]
Protein: P0DJ33 - Potassium channel toxin kappa-KTx 1.4 - Heterometrus petersii (Asian forest scorpion) - 1 TMS - Secreted

kappa-KTx-like peptide k-KTxpcavC10 of 69 aa
Example: kappa-KTx-like peptide k-KTxpcavC10 of Pandinus cavimanus (Tanzanian red clawed scorpion)
Protein: AEX09227.1 - kappa-KTx-like peptide k-KTxpcavC10 - Pandinus cavimanus

Potassium channel toxin kappa-KTx 3.1 of 64 aa
Example: Potassium channel toxin kappa-KTx 3.1 of Heterometrus petersii
Protein: P0DJ36 - Potassium channel toxin kappa-KTx 3.1 - Heterometrus petersii (Asian forest scorpion) - 1 TMS - Secreted

The K+ channel toxin α KTx11.3 (Huys et al., 2004)
Example: Toxin α KTx11.3 of Parabuthus granulatus (36 aas; Q6WGI9) [Scorpions]
Protein: Q6WGI9 - Potassium channel toxin alpha-KTx 11.3 - Parabuthus granulatus (Granulated thick-tailed scorpion) (Androctonus granulatus) - Secreted
PMIDs: 14561751

Disulfide bond-forming potassium channel-impairing neurotoxin of 65 aas.
Example: Toxin of Lychas mucronatus (Chinese swimming scorpion)
Protein: A9QLM3 - Toxin KTx8 - Lychas mucronatus (Chinese swimming scorpion) - 1 TMS - Secreted

Potassium channel toxin of 64 aa
Example: K+ channel blocker of Hemiscorpius lepturus
Protein: API81324 - API81324.1 potassium channel toxin - Hemiscorpius lepturus - 1 TMS

Together, these records describe The Short Scorpion Toxin (S-ST) Family (TC 8.B.2).